Organism: Klebsiella pneumoniae subsp. pneumoniae (strain ATCC 700721 / MGH 78578)

Member: Phosphate acyltransferase, gene plsX (KPN78578_10600), UniProt A6T7F0, EC 2.3.1.274
  a fatty acyl-[ACP] + phosphate = an acyl phosphate + holo-[ACP] [RHEA:42292]
  Location: Cytoplasm
  Function: Catalyzes the reversible formation of acyl-phosphate (acyl-PO(4)) from acyl-[acyl-carrier-protein] (acyl-ACP). This enzyme utilizes acyl-ACP as fatty acyl donor, but not acyl-CoA.
  Evidence for the pathway: by sequence model
Member: Glycerol-3-phosphate acyltransferase, gene plsY (KPN78578_33980), UniProt A6TE38, EC 2.3.1.275
  an acyl phosphate + sn-glycerol 3-phosphate = a 1-acyl-sn-glycero-3-phosphate + phosphate [RHEA:34075]
  Location: Cell inner membrane; Multi-pass membrane protein
  Function: Catalyzes the transfer of an acyl group from acyl-phosphate (acyl-PO(4)) to glycerol-3-phosphate (G3P) to form lysophosphatidic acid (LPA). This enzyme utilizes acyl-phosphate as fatty acyl donor, but not acyl-CoA or acyl-ACP.
  Evidence for the pathway: by sequence model

Pathway: phospholipid metabolism (lipid metabolism) in Klebsiella pneumoniae subsp. pneumoniae (strain ATCC 700721 / MGH 78578).
